Gamma-H2AX promotes hepatocellular carcinoma angiogenesis via EGFR/HIF-1A/VEGF pathways under hypoxic condition
γ-H2AX promotes hepatocellular carcinoma angiogenesis via EGFR/HIF-1α/VEGF pathways under hypoxic condition. Heng Xiao, et al. Oncotarget. 2015 Feb;6(4):2180-2192. PMC4385844, F7

This signaling pathway was drawn by the Pathway Builder Tool 2.0. Hypoxia can induce the expression of γ-H2AX via cleavage of the DNA double-strand. The induced γ-H2AX could promote EGFR to translocate into the cell nucleus from the cell membrane through regulate COX2 expression. Nuclear localized EGFR was found to induce HIF-1α expression which resulted in VEGF expression and angiogenesis.

Candidate Mus musculus genes, from OCR of the figure and alias matching: mt-Co2, Egfr, Hif1a
